# endothelial cell-specific molecule 1
KEGG ortholog K25036
Symbol: ESM1

Genes in model organisms
* Homo sapiens (human): ESM1
* Rattus norvegicus (rat): Esm1
